EC 3.1.1.92: 4-sulfomuconolactone hydrolase

Class: Hydrolases (EC 3.-.-.-) > Acting on ester bonds (EC 3.1.-.-) > Carboxylic ester hydrolases (EC 3.1.1.-)
Reaction catalysed:
- 4-sulfomuconolactone + H2O = maleylacetate + sulfite + 2 H(+)
Rhea reactions: 4-sulfomuconolactone + H2O = maleylacetate + sulfite + 2 H(+) (RHEA:33711)
Comments:
- The enzyme was isolated from the bacteria Hydrogenophaga intermedia and Agrobacterium radiobacter S2.
- It catalyzes a step in the degradation of 4-sulfocatechol.
Cofactors recorded on its proteins: Zn(2+) (2)

Swiss-Prot proteins (2 in 2 organisms):
- Agrobacterium radiobacter: A6XIG7
- Hydrogenophaga intermedia: A6XIG6
